Organism: Corynebacterium amycolatum SK46
Source: RegPrecise 3
Regulator type: RNA regulatory element
Size: 5 genes in 2 operons
Method: comparative genomics reconstruction; positions are relative to the first gene's start codon

Regulated operons:
Operon cbiM-cbiN-cbiQ-cbiO
  Element: ATTCTGAGACGTGAT... at -325 (score 43.9)
  cbiM (CORAM0001_2224): Substrate-specific component CbiM of cobalt ECF transporter
  cbiN (CORAM0001_2223): Additional substrate-specific component CbiN of cobalt ECF transporter
  cbiQ (CORAM0001_2222): Transmembrane component CbiQ of energizing module of cobalt ECF transporter
  cbiO (CORAM0001_2221): ATPase component CbiO of energizing module of cobalt ECF transporter
Operon metE
  Element: GTGTGTTTTGAGCTT... at -218 (score 35)
  metE (CORAM0001_1322): 5-methyltetrahydropteroyltriglutamate--homocysteine methyltransferase (EC 2.1.1.14)

Regulon: Cobalamin regulon
Biological process: Cobalamin biosynthesis
Effector: Adenosylcobalamin
Regulator family: RF00174
Regulog: Cobalamin - Corynebacteriaceae
